# SLC18A1+TPH1
Organism: Homo sapiens

Receptors in cell-cell communication lists:
1. HTR1A (5-hydroxytryptamine receptor 1A): listed by OmniPath ligrecextra; PMID 23328530
2. HTR1B (5-hydroxytryptamine receptor 1B): listed by OmniPath ligrecextra; PMID 23328530
3. HTR1D (5-hydroxytryptamine receptor 1D): listed by OmniPath ligrecextra; PMID 23328530
4. HTR1E (5-hydroxytryptamine receptor 1E): listed by OmniPath ligrecextra; PMID 23328530
5. HTR1F (5-hydroxytryptamine receptor 1F): listed by OmniPath ligrecextra; PMID 23328530
6. HTR2A (5-hydroxytryptamine receptor 2A): listed by OmniPath ligrecextra; PMID 23328530
7. HTR2B (5-hydroxytryptamine receptor 2B): listed by OmniPath ligrecextra; PMID 23328530
8. HTR2C (5-hydroxytryptamine receptor 2C): listed by OmniPath ligrecextra; PMID 23328530
9. HTR3A+HTR3B+HTR3C+HTR3D: listed by OmniPath ligrecextra
10. HTR4 (5-hydroxytryptamine receptor 4): listed by OmniPath ligrecextra; PMID 23328530
11. HTR5A (5-hydroxytryptamine receptor 5A): listed by OmniPath ligrecextra; PMID 23328530
12. HTR6 (5-hydroxytryptamine receptor 6): listed by OmniPath ligrecextra; PMID 23328530
13. HTR7 (5-hydroxytryptamine receptor 7): listed by OmniPath ligrecextra; PMID 23328530